SBML model, repository sybila/biodivine-boolean-models: Fanconi anemia and checkpoint recovery

Publication: PMID 26385365

The FA/BRCA pathway repairs DNA interstrand crosslinks. Mutations in this pathway cause Fanconi anemia (FA), a chromosome instability syndrome with bone marrow failure and cancer predisposition. Upon DNA damage, normal and FA cells inhibit the cell cycle progression, until the G2/M checkpoint is turned off by the checkpoint recovery, which becomes activated when the DNA damage has been repaired. Interestingly, highly damaged FA cells seem to override the G2/M checkpoint. In this study we explored with a Boolean network model and key experiments whether checkpoint recovery activation occurs in FA cells with extensive unrepaired DNA damage. Computational simulations suggested that in FA mutants checkpoint recovery activity inhibits the checkpoint components despite unrepaired DNA damage, a behavior that we did not observed in wild-type simulations. This result implies that FA cells would eventually reenter the cell cycle after a DNA damage induced G2/M checkpoint arrest, but before the damage has been fixed. We observed that FA-A cells activate the G2/M checkpoint and arrest in G2 phase, but eventually reach mitosis and divide with unrepaired DNA damage, thus resolving the initial checkpoint arrest. Based on our model result we look for ectopic activity of checkpoint recovery components. We found that checkpoint recovery components, such as PLK1, are expressed to a similar extent as normal undamaged cells do, even though FA-A cells harbor highly damaged DNA. Our results show that FA cells, despite extensive DNA damage, do not loss the capacity to express the transcriptional and protein components of checkpoint recovery that might eventually allow their division with unrepaired DNA damage. This might allow cell survival but increases the genomic instability inherent to FA individuals and promotes cancer.

Compartments: cytosol

Species
- ATM: symbol S_1; initial 0; levels 0-1. Ataxia Telangiectasia Mutated UniProt ID: Q13315 Gene Name: ATM Gene ID: 472
- CHKREC: symbol S_2; initial 0; levels 0-1. Checkpoint Recovery Process
- p53: symbol S_3; initial 0; levels 0-1. Cellular tumor antigen p53 Gene Name: TP53 UniProt ID: P04637 NCBI Gene ID: 7157
- ATR: symbol S_4; initial 0; levels 0-1. Gene Name: ATR Ataxia Telangiectasia and Rad3-Related checkpoint protein UniProt ID: Q13535 Gene ID: 545
- HRR2: symbol S_5; initial 0; levels 0-1. Homologous Recombination repair This node represents the alternative Homologous Recombination Repair Pathway
- FAcore: symbol S_6; initial 0; levels 0-1. FA core complex
- FAHRR: symbol S_7; initial 0; levels 0-1. This node represents the proteins that act in the Homologous Recombination Repair pathway, including FANCD1N, RAD51, HRR, ssDNARPA, FANCJMLH1, MRN, and BRCA1.
- ADD: symbol S_8; initial 0; levels 0-1. DNA adducts
- DSB	: symbol S_9; initial 0; levels 0-1. Double-strand break
- TLS: symbol S_10; initial 0; levels 0-1. Proliferation cell nuclear antigen (PCNA), translesion synthesis (TLS) Abbreviated from PCNATLS to TLS UniProt AccessionID: P12004
- NUC1: symbol S_11; initial 0; levels 0-1. Nuclease mediated ICL incision
- ICL: symbol S_12; initial 0; levels 0-1. Interstrand cross links
- NUC2: symbol S_13; initial 0; levels 0-1. Nuclease mediated ICL incision
- FANCD2I: symbol S_14; initial 0; levels 0-1. Fanconi anemia group I protein/ Fanconi anemia group D2 protein Gene Name: FANCI/FANCD2 UniProt ID: Q9NVI1/Q9BXW9 Gene ID: 55215/2175
- NHEJ: symbol S_15; initial 0; levels 0-1. DNA End Joining Repair protein For more info: http://www.ncbi.nlm.nih.gov/mesh/?term=nhej

Logical rules
- ATM: level 1 if S_4 = 1 and not (S_2 = 1 or S_6 = 1) or S_9 = 1 and not (S_2 = 1 or S_6 = 1); otherwise 0
   inputs: CHKREC (inhibits), ATR (activates), DSB	 (activates), FAcore (inhibits)
   ATR activates ATM. DSB activates ATM. CHKREC inhibits ATM. FAcore inhibits ATM.
- CHKREC: level 1 if S_10 = 1 and not (S_9 = 1) or S_7 = 1 and not (S_9 = 1) or S_15 = 1 and not (S_9 = 1) or S_5 = 1 and not (S_9 = 1) or not (S_5 = 1 or S_15 = 1 or S_2 = 1 or S_9 = 1 or S_7 = 1 or S_12 = 1 or S_10 = 1 or S_8 = 1); otherwise 0
   inputs: HRR2 (activates), NHEJ (activates), CHKREC (inhibits), DSB	 (inhibits), FAHRR (activates), ICL (inhibits), TLS (activates), ADD (inhibits)
   TLS, NHEJ, HRR2, or FAHRR activate sCHKREC. CHKREC inactivates itself. DSB inhbits CHKREC. ADD inhibits CHKREC. ICL inhibits CHKREC.
- p53: level 1 if S_1 = 1 and not (S_2 = 1) or S_4 = 1 and not (S_2 = 1) or S_15 = 1 and not (S_2 = 1); otherwise 0
   inputs: CHKREC (inhibits), NHEJ (activates), ATM (activates), ATR (activates)
   NHEJ, ATM, or ATR activates p53. CHKREC inhibits p53.
- ATR: level 1 if S_12 = 1 and not (S_2 = 1) or S_1 = 1 and not (S_2 = 1); otherwise 0
   inputs: CHKREC (inhibits), ATM (activates), ICL (activates)
   CHKREC inhibits ATR. ATM activates ATR. ICL activates ATR.
- HRR2: level 1 if S_10 = 1 and S_13 = 1 and S_9 = 1 and not (S_7 = 1 or S_2 = 1 or S_15 = 1) or S_13 = 1 and S_15 = 1 and S_9 = 1 and S_12 = 1 and not (S_7 = 1 or S_2 = 1); otherwise 0
   inputs: CHKREC (inhibits), NHEJ (dual effect), NUC2 (activates), DSB	 (activates), FAHRR (inhibits), ICL (activates), TLS (activates)
   NHEJ in conjunction with ICL, DSB, and NUC2 activates HRR2. FAHRR inhibits HRR2. NHEJ inhibits HRR2. TLS in conjunction with DSB and NUC2 activates HRR2. CHKREC inhibits HRR2.
- FAcore: level 1 if S_12 = 1 and (S_1 = 1 or S_4 = 1) and not (S_2 = 1); otherwise 0
   inputs: CHKREC (inhibits), ATM (activates), ATR (activates), ICL (activates)
   ICL in conjunction with ATM or ATR activates FAcore. CHKREC negatively regulates FAcore.
- FAHRR: level 1 if S_14 = 1 and S_9 = 1 and not (S_15 = 1 and S_2 = 1); otherwise 0
   inputs: NHEJ (inhibits), CHKREC (activates), FANCD2I (activates), DSB	 (activates)
   FANCD2I in conjunction with DSB activates FAHRR. NHEJ in conjunction with CHKREC inhibits FAHRR.
- ADD: level 1 if S_11 = 1 and not (S_10 = 1) or S_11 = 1 and S_13 = 1 and not (S_10 = 1) or S_13 = 1 and not (S_10 = 1); otherwise 0
   inputs: NUC1 (activates), NUC2 (activates), TLS (inhibits)
   NUC1 and NUC2 activate ADD. TLS inhibits ADD.
- DSB	: level 1 if S_13 = 1 and not (S_5 = 1 or S_15 = 1 or S_7 = 1) or S_11 = 1 and not (S_5 = 1 or S_15 = 1 or S_7 = 1); otherwise 0
   inputs: HRR2 (inhibits), NHEJ (inhibits), NUC1 (activates), FAHRR (inhibits), NUC2 (activates)
   NUC2 activates DSB. HRR2 inhibits DSB. NHEJ inhibits DSB. FAHRR inhibits DSB. NUC1 activates DSB.
- TLS: level 1 if S_8 = 1 and not (S_2 = 1) or S_6 = 1 and S_8 = 1 and not (S_2 = 1); otherwise 0
   inputs: CHKREC (inhibits), ADD (activates), FAcore (activates)
   ADD activates TLS. CHKREC inhibits TLS. FAcore in conjunction with ADD activates TLS.
- NUC1: level 1 if S_14 = 1 and S_12 = 1; otherwise 0
   inputs: FANCD2I (activates), ICL (activates)
   FANCD21 in conjunction with ICL activates NUC1.
- ICL: level 1 if S_12 = 1 and not (S_9 = 1); otherwise 0
   inputs: DSB	 (inhibits), ICL (activates)
   ICL activates itself. DSB inhibits ICL.
- NUC2: level 1 if S_11 = 1 and S_3 = 1 and S_12 = 1 and not (S_6 = 1 and S_14 = 1) or S_12 = 1 and (S_1 = 1 or S_4 = 1) and not (S_6 = 1 and S_14 = 1); otherwise 0
   inputs: p53 (activates), FANCD2I (activates), NUC1 (activates), ATM (activates), ATR (activates), ICL (activates), FAcore (inhibits)
   NUC1 in conjunction with p53 and ICL activates NUC2. ICL in conjunction with ATM or ATR activates NUC2. FAcore and FANCD21 activates NUC2.
- FANCD2I: level 1 if S_6 = 1 and (S_1 = 1 or S_4 = 1 or S_9 = 1 and (S_1 = 1 or S_4 = 1)) and not (S_2 = 1); otherwise 0
   inputs: CHKREC (inhibits), ATM (activates), ATR (activates), DSB	 (activates), FAcore (activates)
   FAcore in conjunction with ATM or ATR, or DSB with ATR or ATM activate FANCD21. CHKREC inhibits FANCD21.
- NHEJ: level 1 if S_13 = 1 and S_9 = 1 and not (S_7 = 1 or S_5 = 1 or S_2 = 1); otherwise 0
   inputs: HRR2 (inhibits), CHKREC (inhibits), FAHRR (inhibits), NUC2 (activates), DSB	 (activates)
   DSB in conjuction with NUC2 activates NHEJ. CHKREC, HRR2, or FAHRR inhibit NHEJ.